PCBD1: innate immunity interactions
Curated in InnateDB. Organism: Homo sapiens.

PCBD1 physically associates with PCBD1 (physical association). pull down, T cell, embryonic kidney cell line, PMID 16189514; affinity chromatography technology, PMID 16189514; two hybrid, PMID 21516116